Pathway figure: Knockout of IRF7 Highlights its Modulator Function of Host Response Against Avian Influenza Virus and the Involvement of MAPK and TOR Signaling Pathways in Chicken
Paper: Knockout of IRF7 Highlights its Modulator Function of Host Response Against Avian Influenza Virus and the Involvement of MAPK and TOR Signaling Pathways in Chicken. Tae Hyun Kim, et al. Genes (Basel). 2020 Apr;11(4):385. PMC7230310, Figure 6
Text mining of the figure suggests these Homo sapiens genes: TRAF6, JAK1, JAK2, STAT1, STAT2, TBK1, IRF7, IL18, CPSF4, MX1

Caption: A proposed model of the molecular mechanism of chicken IRF7 modulation in the host response to avian influenza virus (AIV) infection A schematic model of the early antiviral response in chickens regarding IRF7 is proposed based on the DEGs in this study. AIV infection is sensed by pattern recognition receptors. TLR3 and TLR7 recognize endosomal/phagosomal double-stranded RNA (dsRNA) and single-stranded RNA (ssRNA) respectively. MDA5 and PKR respond to cytosolic dsRNA. This leads to a subsequent signaling cascade via adaptor molecules and protein kinases that activate the key transcription factors AP1, NF-κB and IRF7. The MAPK and PI3K/Akt pathways are potentially involved in the activation process. Activated IRF7 translocates to the nucleus and activates the transcription of IFNβ. AP1 and NF-κB also translocate to the nucleus and induce type I IFNs and inflammatory cytokines. Type I IFNs activate ISGs via the Jak–STAT pathway in an autocrine/paracrine manner through their receptors (IFNAR). IFIT5, interferon induced protein with tetratricopeptide repeats 5; JAK1/2, Janus kinase 1/2; LY6E, lymphocyte antigen 6 family member E; MKK3/6, MAPK kinase 3/6; MYD88, myeloid differentiation primary response 88; PKB, protein kinase B; STAT1/2, signal transducer and activator of transcription 1/2; TRAF6, TNF receptor associated factor 6; TRIF (TICAM1), toll like receptor adaptor molecule 1; TYK2, tyrosine kinase 2. Red and blue arrows indicate the up- and down-regulation of each gene respectively as a result of IRF7 knockout in the dataset. Further investigation is required for the items indicated by question marks.
